A compound

Reactions:
UDP-glucose + Anthocyanidin 3-O-beta-D-glucoside <=> UDP + this compound (R10263, EC 2.4.1.297)

The compound described above: Anthocyanidin 3-O-sophoroside
KEGG compound C20471
